MNXR180760: digalactosyl-diacylglycerol galactohydrolase (18:2(9Z,12Z)/16:2(7Z,10))

Reaction: D-galactose (MNXM1108176) + Monogalactosyldiacylglycerol (1-(9Z,12Z)-octadecadienoyl,2-(7Z,10Z)-hexadecadienoyl, 18:2(9Z,12Z)/16:2(7Z,10Z)) (MNXM145909) = Digalactosyldiacylglycerol (1-(9Z,12Z)-octadecadienoyl,2-(7Z,10Z)-hexadecadienoyl, 18:2(9Z,12Z)/16:2(7Z,10Z)) (MNXM145899) + H2O (WATER)
Not balanced or not checked.
Compounds:
- D-galactose (MNXM1108176; chebi:4139), C6H12O6, charge 0, SMILES OC[C@H]1OC(O)[C@H](O)[C@@H](O)[C@H]1O
- Monogalactosyldiacylglycerol (1-(9Z,12Z)-octadecadienoyl,2-(7Z,10Z)-hexadecadienoyl, 18:2(9Z,12Z)/16:2(7Z,10Z)) (MNXM145909; biggM:mgdg1829Z12Z1627Z10Z)
- Digalactosyldiacylglycerol (1-(9Z,12Z)-octadecadienoyl,2-(7Z,10Z)-hexadecadienoyl, 18:2(9Z,12Z)/16:2(7Z,10Z)) (MNXM145899; biggM:dgdg1829Z12Z1627Z10Z)
- H2O (WATER; mnx:WATER), H2O, charge 0, SMILES [H]O[H]

The same reaction in each source database:
- ModelSEED rxn34906 (digalactosyl-diacylglycerol galactohydrolase (18:2(9Z,12Z)/16:2(7Z,10)); R_DGDGGH1829Z12Z1627Z10Z): H2O + Digalactosyldiacylglycerol (1-(9Z,12Z)-octadecadienoyl,2-(7Z,10Z)-hexadecadienoyl, 18:2(9Z,12Z)/16:2(7Z,10Z)) = Galactose + Monogalactosyldiacylglycerol (1-(9Z,12Z)-octadecadienoyl,2-(7Z,10Z)-hexadecadienoyl, 18:2(9Z,12Z)/16:2(7Z,10Z))
